pathway: Arachidonic acid metabolism

ModelSEED model template for archaea, version 6. Each reaction is followed by the functional roles that bring it into a model.

2 O2 + Arachidonate => PGG2 (rxn01163; conditional)
O2 + Arachidonate => 15(S)-HPETE (rxn01164; conditional)
2 GSH + 15(S)-HPETE <=> H2O + Oxidized glutathione + 15(S)-HETE (rxn04841; conditional)
NAD + 15(S)-HETE <=> NADH + H+ + 15-OxoETE (rxn03112; conditional)
NADP + 15(S)-HETE <=> NADPH + H+ + 15-OxoETE (rxn03113; conditional)
O2 + Arachidonate => 8(R)-HPETE (rxn01165; conditional)
O2 + Arachidonate => 5(S)-HPETE (rxn01166; conditional)
5(S)-HPETE <=> H2O + LTA4 (rxn02193; conditional)
H2O + LTA4 <=> Leukotriene B4 (rxn02192; conditional)
NADPH + O2 + H+ + Leukotriene B4 => H2O + NADP + 20-OH-LTB4 (rxn02726; conditional)
O2 + Arachidonate => 12(S)-HPETE (rxn01167; conditional)
12(S)-HPETE <=> Hepoxilin A3 (rxn04845; conditional)
Prostaglandin H2 <=> Dinoprostone (rxn01622; conditional)
Dinoprostone <=> H2O + PGA2 (rxn01882; gapfilling)
PGA2 <=> PGC2 (rxn03428; gapfilling)
PGB2 <=> PGC2 (rxn03429; gapfilling)
Prostaglandin H2 <=> Prostaglandin D2 (rxn01623; conditional)
Prostaglandin D2 <=> H2O + PGJ2 (rxn02019; gapfilling)
PGJ2 <=> delta-12-PGJ2 (rxn03430; gapfilling)
delta-12-PGJ2 <=> H2O + 15-Deoxy-PGJ2 (rxn04870; gapfilling)
Prostaglandin H2 <=> PGI2 (rxn01624; conditional)
Prostaglandin H2 <=> Thromboxane A2 (rxn01625; conditional)
H2O + Thromboxane A2 <=> Thromboxane B2 (rxn02734; gapfilling)
NADP + PGF2a <=> NADPH + H+ + Dinoprostone (rxn01881; conditional)
NAD + PGF2a <=> NADH + H+ + 15-Keto-PGF2a (rxn01941; conditional)
H2O + PGI2 <=> 6-Keto-PGF1a (rxn02514; gapfilling)
H2O + LTD4 <=> Glycine + LTE4 (rxn03427; conditional)
NADPH + O2 + H+ + LTE4 => H2O + NADP + 20-OH-LTE4 (rxn02967; conditional)
H2O + 5,6-Epoxytetraene <=> LXA4 (rxn04838; conditional)
H2O + 5,6-Epoxytetraene <=> LXB4 (rxn04839; conditional)
O2 + Arachidonate => 12(R)-HPETE (rxn04844; gapfilling)
NADPH + O2 + H+ + Arachidonate => H2O + NADP + 20-HETE (rxn04847; conditional)
NADPH + O2 + H+ + Arachidonate => H2O + NADP + 19(S)-HETE (rxn04852; conditional)
O2 + Arachidonate => 11(R)-HPETE (rxn04853; gapfilling)
NADPH + O2 + H+ + Arachidonate => H2O + NADP + 14,15-EET (rxn04854; conditional)
H2O + 14,15-EET <=> 14,15-DHET (rxn04911; conditional)
O2 + Arachidonate => 9(S)-HPETE (rxn04855; gapfilling)
NADPH + O2 + H+ + Arachidonate => H2O + NADP + 11,12-EET (rxn04856; conditional)
H2O + 11,12-EET <=> 11,12-DHET (rxn04912; conditional)
NADPH + O2 + H+ + Arachidonate => H2O + NADP + 8,9-EET (rxn04857; conditional)
H2O + 8,9-EET <=> 8,9-DHET (rxn04913; conditional)
NADPH + O2 + H+ + Arachidonate => H2O + NADP + 5,6-EET (rxn04858; conditional)
H2O + 5,6-EET <=> 5,6-DHET (rxn04914; conditional)
O2 + Arachidonate => 8(S)-HPETE (rxn04859; gapfilling)
NADPH + O2 + H+ + Arachidonate => H2O + NADP + 16(R)-HETE (rxn04860; conditional)
NADP + 11-epi-PGF2a <=> NADPH + H+ + Prostaglandin D2 (rxn11966; conditional)
GSH + LTA4 <=> Leukotriene C4 (rxn02194; conditional)
L-Glutamate + LTE4 <=> H2O + LTF4 (rxn03523; conditional)
2 GSH + 5(S)-HPETE <=> H2O + Oxidized glutathione + 5-HETE (rxn04840; conditional)
H2O + Hepoxilin B3 <=> Trioxilin B3 (rxn04843; conditional)
12(S)-HPETE <=> Hepoxilin B3 (rxn04846; conditional)
15(S)-HPETE <=> 15H-11,12-EETA (rxn04848; conditional)
H2O + 15H-11,12-EETA <=> 11,12,15-THETA (rxn04850; conditional)
15(S)-HPETE <=> 11H-14,15-EETA (rxn04849; conditional)
H2O + 11H-14,15-EETA <=> 11,14,15-THETA (rxn04851; conditional)